UBASH3B (ubiquitin associated and SH3 domain containing B)
Signalling relations curated in SPIKE. Organism: Homo sapiens.

- Interacts with: PRKN [PMID 17599067]; UBC [PMID 17599067]